Text mining of the figure suggests these Homo sapiens genes: AGER, MOK, TLR1, TLR2, TLR3, TLR4, TLR5, TLR6, TLR7, TLR8, TLR9, TLR10, MAPK1, MAPK3, MAPK11, MAPK12, MAPK13, MAPK14, MAPK8, MAPK9, MAPK10, NFKB1, RELA, RELB, REL, NFKB2, NLRP3, CASR

Caption: This figure illustrates the two steps of activation of the NLRP3 inflammasome signaling pathway in ischemic stroke, i.e., the priming and activating steps. In the first step, the elicitation of PRRs receptors, such as RAGE and TLRs, by endogenous cytokines and other ligands induces the activation of nuclear transcription factors, such as MAPK and NF-κB, and subsequent upregulation of NLPR3 levels and precursors of inflammatory cytokines. Following the priming step, an adaptor protein called ASC is assembled to the NLRP3, generating NLRP3 inflammasome complex. Its activation is favoured by the efflux of K+, the mobilization of Ca2+, lysosomal rupture, and mitochondrial dysfunction characterized by the formation of mtROS and mtDNA.
Paper: Molecular Mechanisms of Inflammasome in Ischemic Stroke Pathogenesis. Maria Grazia Puleo, et al. Pharmaceuticals (Basel). 2022 Oct;15(10):1168. PMC9612213, F1
Pathway figure: Molecular Mechanisms of Inflammasome in Ischemic Stroke Pathogenesis
